Sftpc (MGI:MGI:109517)
Organism: Mus musculus
Type: Gene Ontology causal activity model

Other statements:
- Sftpc (located in cytoplasm (part of epithelial cell; part of left lung rudiment epithelium)) [PMID 8813084]
- Sftpc (located in cytoplasm (part of main bronchus epithelium; part of epithelial cell)) [PMID 8813084]
- Sftpc (located in cytoplasm (part of right lung rudiment epithelium; part of epithelial cell)) [PMID 8813084]
- Sftpc (located in cytoplasm) [PMID 24191021]
- Sftpc (located in extracellular region) [PMID 9006067]